A lipid-related gene of Caenorhabditis elegans (LIPID MAPS Proteome Database).

Similarity: Belongs to the glycosyl hydrolase 31 family.
GO function: alpha-1,4-glucosidase activity (IMP); carbohydrate binding (IEA)
GO process: glycogen catabolic process (IMP)
GO component: lysosome (ISS)
Domains: Gal_mutarotase_SF_dom; Glyco_hydro_31; Glyco_hydro_31_N_dom; Glycoside hydrolase superfamily

Name of this entry: aagr-3, Protein AAGR-3 (Caenorhabditis elegans).